LIGHT
Organism: Homo sapiens
Source: CellChatDB complex, pathway

Members (3):
1. LTBR, TNFRSF14, TNFSF14